HSF4: innate immunity interactions
Curated in InnateDB. Organism: Homo sapiens.

- Complex of 3 interactors (physical association). coimmunoprecipitation, lung cancer cell line, PMID 16581800
- DUSP26 interacts with HSF4 (physical association). two hybrid, PMID 16581800; pull down, lung, PMID 16581800; affinity chromatography technology, PMID 16581800
- HSF4 interacts with EGR1 (physical association; HSF4 dna). chromatin immunoprecipitation assay, prostate cancer cell line, PMID 19032775
- MAPK1 physically interacts with HSF4 (physical interaction). anti tag coimmunoprecipitation, lung cancer cell, PMID 16581800; pull down, PMID 16581800
- MAPK3 physically interacts with HSF4 (physical interaction). anti tag coimmunoprecipitation, lung cancer cell line, PMID 16581800; pull down, lung cancer cell line, PMID 16581800
- Phosphorylation of HSF4 by MAPK3 (phosphorylation; MAPK3 as enzyme, HSF4 as enzyme target). in-gel kinase assay, lung cancer cell, PMID 16581800